Sumatriptan succinate (JAN/USP)
KEGG drug D00676
Also called: Alsuma (TN); Imitrex (TN); Sumave dosepro (TN); Zecutity (TN)

[Properties]
- Formula: C14H21N3O2S. C4H6O4
- Exact mass: 413.1621
- Mol weight: 413.49

[Efficacy]
- Antimigraine, Vasoconstrictor, Serotonin receptor agonist

[Diseases]
- Cluster headache

[Targets]
- HTR1B
- HTR1D

[Pathways of the targets]
- Neuroactive ligand-receptor interaction (hsa04080)
- Serotonergic synapse (hsa04726)

[Metabolism]
- Enzyme: MAOA

[Class]
- Analgesic
- DG01484  5-HT1B-receptor agonist
- DG01485  5-HT1D-receptor agonist
- DG01518  5-HT1B/1D-receptor agonist
- DG01943  Triptan
- Metabolizing enzyme substrate
- DG02917  MAO substrate
- DG03178  MAOA substrate

[Products]
- SUMATRIPTAN (A-S Medication Solutions), SUMATRIPTAN (A-S Medication Solutions), SUMATRIPTAN (A-S Medication Solutions), SUMATRIPTAN (A-S Medication Solutions), SUMATRIPTAN (Advanced Rx Pharmacy of Tennessee), SUMATRIPTAN (Advanced Rx Pharmacy of Tennessee), SUMATRIPTAN (Advanced Rx of Tennessee), SUMATRIPTAN (Advanced Rx of Tennessee), SUMATRIPTAN (Asclemed USA), SUMATRIPTAN (Aurobindo Pharma Limited), SUMATRIPTAN (Baxter Healthcare Corporation), SUMATRIPTAN (Bionpharma), SUMATRIPTAN (Caplin Steriles Limited), SUMATRIPTAN (Direct_Rx), SUMATRIPTAN (Eugia US LLC), SUMATRIPTAN (Eugia US LLC), SUMATRIPTAN (Golden State Medical Supply), SUMATRIPTAN (Hikma Pharmaceuticals USA), SUMATRIPTAN (NorthStar Rx LLC), SUMATRIPTAN (NuCare Pharmaceuticals), SUMATRIPTAN (NuCare Pharmaceuticals), SUMATRIPTAN (NuCare Pharmaceuticals), SUMATRIPTAN (NuCare Pharmaceuticals), SUMATRIPTAN (NuCare Pharmaceuticals), SUMATRIPTAN (NuCare Pharmaceuticals), SUMATRIPTAN (ONESOURCE SPECIALTY PHARMA LIMITED), SUMATRIPTAN (ONESOURCE SPECIALTY PHARMA LIMITED), SUMATRIPTAN (ONESOURCE SPECIALTY PHARMA LIMITED), SUMATRIPTAN (Preferred Pharmaceuticals), SUMATRIPTAN (Preferred Pharmaceuticals), SUMATRIPTAN (Preferred Pharmaceuticals), SUMATRIPTAN (Preferred Pharmaceuticals), SUMATRIPTAN (Preferred Pharmaceuticals), SUMATRIPTAN (Proficient Rx LP), SUMATRIPTAN (Proficient Rx LP), SUMATRIPTAN (Proficient Rx LP), SUMATRIPTAN (Proficient Rx LP), SUMATRIPTAN (Proficient Rx LP), SUMATRIPTAN (Proficient Rx LP), SUMATRIPTAN (Quality Care Products), SUMATRIPTAN (Quality Care Products), SUMATRIPTAN (REMEDYREPACK), SUMATRIPTAN (Rising Pharma Holdings), SUMATRIPTAN (SUN PHARMACEUTICAL INDUSTRIES), SUMATRIPTAN (Somerset Therapeutics), SUMATRIPTAN (Sportpharm LLC), SUMATRIPTAN (Strides Pharma Science Limited), SUMATRIPTAN (Xellia Pharmaceuticals USA LLC), SUMATRIPTAN SUCCINATE (A-S Medication Solutions), SUMATRIPTAN SUCCINATE (Alembic Pharmaceuticals Limited), SUMATRIPTAN SUCCINATE (Alembic Pharmaceuticals), SUMATRIPTAN SUCCINATE (Asclemed USA), SUMATRIPTAN SUCCINATE (Direct_Rx), SUMATRIPTAN SUCCINATE (Direct_Rx), SUMATRIPTAN SUCCINATE (Direct_Rx), SUMATRIPTAN SUCCINATE (Dr. Reddy's Laboratories Inc.,), SUMATRIPTAN SUCCINATE (Dr. Reddy's Laboratories Limited), SUMATRIPTAN SUCCINATE (Dr. Reddy's Laboratories Limited), SUMATRIPTAN SUCCINATE (Fresenius Kabi USA), SUMATRIPTAN SUCCINATE (Golden State Medical Supply), SUMATRIPTAN SUCCINATE (Mylan Pharmaceuticals), SUMATRIPTAN SUCCINATE (NorthStar Rx LLC), SUMATRIPTAN SUCCINATE (NuCare Pharmaceuticals), SUMATRIPTAN SUCCINATE (NuCare Pharmaceuticals), SUMATRIPTAN SUCCINATE (Proficient Rx LP), SUMATRIPTAN SUCCINATE (Proficient Rx LP), SUMATRIPTAN SUCCINATE (Proficient Rx LP), SUMATRIPTAN SUCCINATE (Proficient Rx LP), SUMATRIPTAN SUCCINATE (Proficient Rx LP), SUMATRIPTAN SUCCINATE (Proficient Rx LP), SUMATRIPTAN SUCCINATE (Sun Pharmaceutical Industries)

[Classification]
- Anatomical Therapeutic Chemical (ATC) classification > N NERVOUS SYSTEM > N02 ANALGESICS > N02C ANTIMIGRAINE PREPARATIONS > N02CC Selective serotonin (5HT1) agonists > N02CC01 Sumatriptan
- USP drug classification > Antimigraine Agents > Serotonin (5-HT) Receptor Agonists > Sumatriptan
- Therapeutic category of drugs in Japan > 2  Agents affecting individual organs > 21  Cardiovascular agents > 216  Vasoconstrictors > 2160  Vasoconstrictors
- Drug groups > Analgesic > DG01484  5-HT1B-receptor agonist > DG00836  Sumatriptan
- Drug groups > Analgesic > DG01485  5-HT1D-receptor agonist > DG00836  Sumatriptan
- Drug groups > Analgesic > DG01518  5-HT1B/1D-receptor agonist > DG00836  Sumatriptan
- Drug groups > Analgesic > DG01943  Triptan > DG00836  Sumatriptan
- Drug groups > Metabolizing enzyme substrate > DG02917  MAO substrate > DG03178  MAOA substrate > DG00836  Sumatriptan
- Target-based classification of drugs > G Protein-coupled receptors > Rhodopsin family > Serotonin > HTR1B
- Target-based classification of drugs > G Protein-coupled receptors > Rhodopsin family > Serotonin > HTR1D
- New drug approvals in Japan [br08318.html] > Drugs with new active ingredients
- Drug metabolizing enzymes and transporters [br08309.html] > Drug metabolizing enzymes

[Comment]
- Triptans
- Therapeutic category: 2160
- ATC code: N02CC01
- Chemical structure group: DG00836
- Product (DG00836): D00451<JP/US> D00676<JP/US>
- Product (mixture): D11577<US>

[Cross-references]
- CAS: 103628-48-4
- PubChem: 7847742
- ChEBI: 64359
- LigandBox: D00676
- J-GLOBAL: J528.534H
